Automatic matches of the figure's words to Homo sapiens gene names (unchecked): EGFR, EGF, TGFA, AR, ERBB2, SRC, PTK2, CRKL, ABL2, JUN, BTC, HBEGF, SHE, GRB2, BRAF, NRG1, NRG2, MTOR, GAB1, ERBB4, NRG3, BAD, PIK3R3, PIK3CB, NRG4, MAN1A2, OS9, HLA-DRB1, UBE4B, UBQLN1, 100187907, NPLOC4, BAX, WFS1, CASP12, AMFR, UBE2G1, UBE2G2, ATF4, SEL1L, RBX1, SKP1

Caption: ErbB signaling pathway and its circRNA-related genes. (A) The ErbB signaling pathway and its gene interactions; (B) Protein processing in endoplasmic reticulum and its gene interactions. The light green boxes represent circRNA-free genes among all single cells, the yellow boxes represent genes harboring circRNAs appearing in only a single cell and the orange boxes represent genes harboring circRNAs appearing in multi-samples.
Paper: Heterogeneous circRNA expression profiles and regulatory functions among HEK293T single cells. Chaofang Zhong, et al. Sci Rep. 2017;7:14393. PMC5663837, F4
Pathway figure: ErbB signaling pathway and its circRNA-related genes
